Regulated entity: COX4I1
Type: protein
Organism: Homo sapiens
Identifier: P13073
Protein name: Cytochrome c oxidase subunit 4 isoform 1, mitochondrial

Curated causal relations that act on it:
MITRAC complex (complex: CMC1, COX14, TIMM21, COA1, COA3) up-regulates the quantity of COX4I1 by relocalization.
  Evidence (PMID 23260140): Each association relies on the supply of subunits from either the cytosol or the mitochondrial matrix, suggesting that human TIM21 ushers nuclear-encoded proteins to assembly intermediates. In agreement with this, assembly of the early cytochrome c oxidase subunit COX4-1 requires TIM21, whereas it is dispensable for late-assembling subunits. The finding that TIM21 also interacts with complex I intermediates points to a more general role of TIM21 in respiratory-chain assembly. Furthermore, TIM21 appears to be tightly connected to MITRAC15, which, in contrast to TIM23 and MITRAC12, coimmunoprecipitates with TIM21 under all tested conditions. MITRAC15 associates with MITRAC and is required for complex IV but also complex I assembly.

FASTKD5 (Non-canonical pre-mRNAs endonuclease FASTKD5, mitochondrial) increases the expression of COX4I1 by transcriptional regulation (indirect).
  Evidence (PMID 25683715; Homo sapiens): FASTKD5 is required for maturing precursor mRNAs that are not flanked by tRNAs and that therefore cannot be processed by the canonical mRNA maturation pathway. Silencing FASTKD5 rendered mature COX I mRNA almost undetectable, which severely reduced the synthesis of COX I, resulting in a complex IV assembly defect.

PPARGC1A (Peroxisome proliferator-activated receptor gamma coactivator 1-alpha) increases the expression of COX4I1 by transcriptional regulation (indirect).
  Evidence (PMID 23021218; Mus musculus, adipocyte): PGC1a is known to drive the expression of many genes involved in mitochondrial oxidative phosphorylation, including cytochrome c (CytC) and the cyto- chrome C oxidative (COX) subunits (CoxIII, Cox4il, Cox5b, Cox7a, and Cox8b).